CREB3L1: innate immunity interactions
Curated in InnateDB. Organism: Homo sapiens.

TSPO interacts with CREB3L1 (physical association). two hybrid, PMID 25416956